Asparagine metabolism in Salmonella enterica subsp. enterica serovar Typhimurium str. LT2
Subsystem of OptFlux repository model iRR1083, a genome-scale metabolic model of Salmonella enterica subsp. enterica serovar Typhimurium str. LT2. It holds 1 reaction and 1 gene.

1. Asparaginyl tRNA synthetase, EC 6.1.1.22
   L Asparagine + ATP + tRNA Asn HOX → AMP + L Asparaginyl tRNA Asn + Diphosphate  (cytosol)
   Genes: asnS [STM1000]